microRNA: mmu-miR-302a-3p
Species: Mus musculus
Database: DIANA-TarBase

Targets supported by HITS-CLIP (232):
Rflnb, Rab8b, Plekha3, A130010J15Rik, Atp6v1b2, Slc6a6, Rpl4, Tbl1xr1, Tars1, Klf6, Gpr107, Cotl1, Hbegf, Zbtb26, Nup88, Bod1l, Cltc, Slc22a23, Pisd, Clic4, Zfp846, Anxa6, Fbxw8, Supt4a, Ubash3b,
Ilf3, Pom121, Trim71, Wipf1, Ip6k1, Alg9, Nptn, Usp32, Ahcyl2, Yipf3, Srp72, Virma, Zfp800, Zeb1, Enc1, Ampd3, Arid5b, Psap, Cops2, Cct2, Ssh1, Hmgcs1, Paip2, Trim25, Cish,
Ube2d1, Arid4b, Il6ra, Naa50, Cmtm6, Slc26a2, Rfxap, Ankrd49, Zfp367, Mat2a, Tfrc, Sgpl1, Ddit4, Rras2, Rev3l, Pdxdc1, Rtn4, Fam43a, Rrm2, Jarid2, Ptprf, Eif4a1, Zbtb38, Pdxk, Vcpip1,
Ninl, Mcm3, Braf, Bri3bp, Usp9x, Eif5, Slmap, Eif4g1, Kmt2d, Abca1, Rpap1, Samtor, Impdh1, Ppp1r18, Tnfrsf12a, Ftsj3, Pon2, Slc35a2, Usb1, Sfpq, Tmem184b, Mtmr3, Mtch1, Atf4, Fam169a,
Dusp4, Adnp, Mt1, Cpsf6, Scaf11, Eif4g2, Dgka, Pals2, 6030458C11Rik, Matr3, Pik3c2b, Rragd, Zfp36l2, Rps3, Lyar, Stip1, Polk, Peg3, Cbx6, Mbnl1, Alyref, Tpcn1, Sf3b1, Mad2l1, Actb,
Hsp90ab1, Setd7, Kpna6, Zranb3, Kit, Zfp592, Gm26965, Osm, Bcl2, Rasgrp1, Id3, Atf5, Trp53inp1, Adm, Agfg1, Ptges3, Cs, Atg13, Tmem176a, Cct5, Birc6, Tecpr1, Otud4, Sri, Polq,
Fzd10, Rab35, Plag1, Uqcc1, Pim1, Ube2b, Tmem248, Nup54, Klhl42, Zfp740, Otud6b, Stk11, Setd5, Prr5, Zfp871, Tek, Plxnb1, Igf2bp1, Trappc10, Tnrc6a, Srpk1, Zfp58, Kremen1, Simc1, G2e3,
Fosl2, Stk4, Dtymk, Zfp60, Mfsd2a, Emc6, Pfkp, Dcp2, Tmem64, Rasgrp2, F2r, Mtfr1, Sos1, Macf1, Adamtsl3, Gtf3c1, Chd6, Txnip, Tardbp, Mob3a, Scd2, Reep3, Mfsd12, Pdcd11, Hdac6,
Xpo1, Zcchc24, Nlrp12, Gm20716, Nfyb, Myo6, Dnajc3, Ube2j1, Hinfp, Riok3, Trip12, Rps5, Irf1, Cd37, Epn1, Gga1, Alkbh5, Rreb1, Nucleolin, Ncoa7, Mki67, Sec24c, Senp3, Atp5f1a, Epc2,
Kat6a, Ssb, Prkaa1, Anapc5, Zfp568, Ell2, N4bp1
